EC 5.4.99.7: Lanosterol synthase (BRENDA) (part 4 of 6)
Reaction: (3S)-2,3-epoxy-2,3-dihydrosqualene = lanosterol

IC50 (continued):
- 0.03 mM for (6Z,10E,14E,18E)-22,23-epoxy-6-ethynyl-2,10,15,19,23-pentamethyltetracosa-2,6,10,14,18-pentaene (+ (6E,10E,14E,18E)-22,23-epoxy-6-ethynyl-2,10,15,19,23-pentamethyltetracosa-2,6,10,14,18-pentaene, IC50: 0.03 mM); Sus scrofa, Saccharomyces cerevisiae [Ceruti 2002]
- 0.032 mM for (5E,9E,13E,17E)-21,22-epoxy-2,9,14,18,22-pentamethyl-5-vinyl-2,5,9,13,17-tricosapentaene (IC50: 0.032 mM); Sus scrofa [Ceruti 1998]
- 0.035 mM for 19-aza-18,19,22,23-tetrahydrosqualene-2,3-epoxide (IC50: 0.035 mM, at a protein concentration of 2 mg/ml); Saccharomyces cerevisiae [Cattel 1998]
- 0.035 mM for 2-[(4E,8E,12E,16E)-20,21-epoxy-4,8,13,17,21-pentamethyl-4,8,12,16-docosatetraenylidene]-1,3-dithiane (IC50: 0.035 mM); Saccharomyces cerevisiae [Ceruti 2001]
- 0.04 mM for (3R,4S,7E,11E)-15,16-epoxy-8,12,16-trimethyl-3-phenylthio-1,7,11-heptadecatrien-4-ol (IC50: 0.04 mM); Saccharomyces cerevisiae [Viola 2000]
- 0.05 mM for (18E)-29-methylidene-20,21,22,23,24,30-hexanor-2,3-oxidosqualene (IC50: 0.05 mM); Sus scrofa [Ceruti 2002]
- 0.05 mM for (18Z)-29-methylidene-20,21,22,23,24,30-hexanor-2,3-oxidosqualene (IC50: 0.05 mM); Saccharomyces cerevisiae [Ceruti 2002]
- 0.05 mM for (2-trans)-1-methylidene-2,3-oxido-1'-norsqualene (IC50: 0.05 mM); Saccharomyces cerevisiae [Viola 2000]
- 0.05 mM for (5E,9E,13E,17E)-21,22-epoxy-5-ethynyl-2,9,14,18,22-pentamethyltricosa-2,5,9,13,17-pentaene (+ (5Z,9E,13E,17E)-21,22-epoxy-5-ethynyl-2,9,14,18,22-pentamethyltricosa-2,5,9,13,17-pentaene, IC50: 0.05 mM); Saccharomyces cerevisiae [Ceruti 2002]
- 0.05 mM for (5Z,9E,13E,17E)-21,22-epoxy-5-ethynyl-2,9,14,18,22-pentamethyltricosa-2,5,9,13,17-pentaene (+ (5E,9E,13E,17E)-21,22-epoxy-5-ethynyl-2,9,14,18,22-pentamethyltricosa-2,5,9,13,17-pentaene, IC50: 0.05 mM); Saccharomyces cerevisiae [Ceruti 2002]
- 0.055 mM for azasqualene alcohol N-oxide (IC50: 0.055 mM, at a protein concentration of 2 mg/ml); Saccharomyces cerevisiae [Cattel 1998]
- 0.055 mM for azasqualene alcohol N-oxide (IC50: 0.055 mM, at a protein concentration of 3 mg/ml); Candida albicans [Cattel 1998]
- 0.059 mM for N-(2-methylenebenzophenonyl)pyridinium (IC50: 0.059 mM); Bos taurus [Wu 2004a]
- 0.06 mM for (18Z)-29-methylidene-20,21,22,23,24,30-hexanor-2,3-oxidosqualene (IC50: 0.06 mM); Sus scrofa [Ceruti 2002]
- 0.06 mM for (5E,9E,13E,17E)-21,22-epoxy-2,9,14,18,22-pentamethyl-5-(trimethylsilylethynyl)tricosa-2,5,9,13,17-pentaene (+ (5Z,9E,13E,17E)-21,22-epoxy-2,9,14,18,22-pentamethyl-5-(trimethylsilylethynyl)tricosa-2,5,9,13,17-pentaene, IC50: 0.06 mM); Sus scrofa [Ceruti 2002]
- 0.06 mM for (5Z,9E,13E,17E)-21,22-epoxy-2,9,14,18,22-pentamethyl-5-(trimethylsilylethynyl)tricosa-2,5,9,13,17-pentaene (+ (5E,9E,13E,17E)-21,22-epoxy-2,9,14,18,22-pentamethyl-5-(trimethylsilylethynyl)tricosa-2,5,9,13,17-pentaene, IC50: 0.06 mM); Sus scrofa [Ceruti 2002]
- 0.07 mM for 18-heptanor-2,3-oxidosqualene (IC50: 0.07 mM); Saccharomyces cerevisiae [Ceruti 1998]
- 0.076 mM for 29-norsqualene (pH 7.4, 37°C, liver microsomes); Sus scrofa [Hoshino 2012]
- 0.1 mM for (2-trans)-1-methylidene-2,3-oxido-1'-norsqualene (IC50: 0.1 mM); Sus scrofa [Viola 2000]
- 0.1 mM for (22E)-24-methylidene-30-nor-2,3-oxidosqualene (IC50: above 0.1 mM); Sus scrofa, Saccharomyces cerevisiae [Ceruti 2002]
- 0.1 mM for (22Z)-24-methylidene-30-nor-2,3-oxidosqualene (IC50: above 0.1 mM); Sus scrofa, Saccharomyces cerevisiae [Ceruti 2002]
- 0.1 mM for (6Z)-10-aza-10,11-dihydrosqualene-2,3-epoxide (IC50: above 0.1 mM, at a protein concentration of 2 mg/ml); Saccharomyces cerevisiae [Cattel 1998]
- 0.1 mM for (6Z)-10-aza-10,11-dihydrosqualene-2,3-epoxide (IC50: above 0.1 mM, at a protein concentration of 3 mg/ml); Candida albicans [Cattel 1998]
- 0.1 mM for 18,19-dihydro-29-methylidene-2,3-oxidosqualene (IC50: 0.1 mM); Sus scrofa [Ceruti 1998]
- 0.1 mM for 2-[(4E,8E,12E,16E)-20,21-epoxy-4,8,13,17,21-pentamethyl-4,8,12,16-docosatetraenylidene]-1,3-dithiane (IC50: 0.1 mM); Sus scrofa [Ceruti 2001]
- 0.15 mM for 2-Aza-2,3-dihydrosqualene (IC50: 2.3 mM, pig microsomes. IC50: 0.15 mM, solubilized enzyme); Sus scrofa [Cattel 1998]
- 0.18 mM for 27-norsqualene (pH 7.4, 37°C, liver microsomes); Sus scrofa [Hoshino 2012]
- 1.5 mM for diethyl-(4,8,13,17,21-pentamethyl-docosa-4,8,12,16,20-pentaenyl)-aminoxide (IC50: 1.5 mM); Rattus norvegicus [Cattel 1998]
- 10 mM for 2-Aza-2,3-dihydrosqualene (IC50: 10 mM); Saccharomyces cerevisiae [Cattel 1998]
- 12.5 mM for Diethyl-(4,8,13,17,21-pentamethyl-docosa-4,8,12,16,20-pentaenyl)-ammonium (IC50: 12.5 mM); Saccharomyces cerevisiae [Cattel 1998]
- 13.3 mM for Trimethyl-(4,8,13,17,21-pentamethyl-docosa-4,8,12,16,20-pentaenyl)-ammonium (IC50: 13.3 mM); Candida albicans [Cattel 1998]
- 14 mM for diethyl-(4,8,13,17,21-pentamethyl-docosa-4,8,12,16,20-pentaenyl)-aminoxide (IC50: 14 mM); Saccharomyces cerevisiae [Cattel 1998]
- 16 mM for 2-Aza-2,3-dihydrosqualene N-oxide (IC50: 16 mM); Saccharomyces cerevisiae [Cattel 1998]
- 3.2 mM for Diethyl-(4,8,13,17,21-pentamethyl-docosa-4,8,12,16,20-pentaenyl)-ammonium (IC50: 3.2 mM); Rattus norvegicus [Cattel 1998]
- 3.3 mM for 2-Aza-2,3-dihydrosqualene N-oxide (IC50: 7 mM, pig microsomes. IC50: 3.3 mM, solubilized enzyme); Sus scrofa [Cattel 1998]
- 3.7 mM for 2-Aza-2,3-dihydrosqualene N-oxide (IC50: 3.7 mM); Rattus norvegicus [Cattel 1998]
- 5.1 mM for Trimethyl-(4,8,13,17,21-pentamethyl-docosa-4,8,12,16,20-pentaenyl)-ammonium (IC50: 5.1 mM); Rattus norvegicus [Cattel 1998]
- 6.5 mM for 2-Aza-2,3-dihydrosqualene (IC50: 6.5 mM); Candida albicans [Cattel 1998]
- 7.5 mM for 2-Aza-2,3-dihydrosqualene (IC50: 7.5 mM); Rattus norvegicus [Cattel 1998]

KM:
- 0.011 mM for (3S)-2,3-oxidosqualene; Bos taurus [Wu 2004a]
- 0.015 mM for 2,3-epoxysqualene; Rattus norvegicus [Moore 1992]
- 0.025 mM for 2,3-epoxysqualene; Sus scrofa [Yamamoto 1969]
- 0.035 mM for 2,3-epoxysqualene; Saccharomyces cerevisiae [Balliano 1992]
- 0.055 mM for (3S)-squalene epoxide; Rattus norvegicus [Kusano 1991]
- 0.075 mM for (3S)-2,3-epoxy-2,3-dihydrosqualene (pH 7.4, 37°C, liver microsomes); Sus scrofa [Hoshino 2012]
- 0.231 mM for 3-[(3E,7E,15E)-16-ethyl-3,7,12,20-tetramethylhenicosa-3,7,11,15,19-pentaen-1-yl]-2,2-dimethyloxirane (pH 7.4, 37°C, liver microsomes); Sus scrofa [Hoshino 2012]

Specific activity:
- 0.0000015 µmol/min/mg (mutant C457/E526A at 25°C); Saccharomyces cerevisiae [Oliaro-Bosso 2005]
- 0.0000015 µmol/min/mg (mutant C457/E526C at 25°C); Saccharomyces cerevisiae [Oliaro-Bosso 2005]
- 0.0000025 µmol/min/mg (mutant C457/E526C at 35°C); Saccharomyces cerevisiae [Oliaro-Bosso 2005]
- 0.0000048 µmol/min/mg (mutant C457/E526A at 35°C); Saccharomyces cerevisiae [Oliaro-Bosso 2005]
- 0.0000063 µmol/min/mg (mutant C457 at 25°C); Saccharomyces cerevisiae [Oliaro-Bosso 2005]
- 0.0000087 µmol/min/mg (mutant C457/E526D at 25°C); Saccharomyces cerevisiae [Oliaro-Bosso 2005]
- 0.0000097 µmol/min/mg (mutant C457/E526Q at 25°C); Saccharomyces cerevisiae [Oliaro-Bosso 2005]
- 0.0000113 µmol/min/mg (mutant C457/E525C at 25°C); Saccharomyces cerevisiae [Oliaro-Bosso 2005]
- 0.0000128 µmol/min/mg (mutant C457/E526D at 35°C); Saccharomyces cerevisiae [Oliaro-Bosso 2005]
- 0.0000172 µmol/min/mg (wild-type, at 25°C); Saccharomyces cerevisiae [Oliaro-Bosso 2005]
- 0.0000192 µmol/min/mg (mutant C457/E526Q at 35°C); Saccharomyces cerevisiae [Oliaro-Bosso 2005]
- 0.000021 µmol/min/mg (mutant C457/E525C at 35°C); Saccharomyces cerevisiae [Oliaro-Bosso 2005]
- 0.0000213 µmol/min/mg (mutant C457 at 35°C); Saccharomyces cerevisiae [Oliaro-Bosso 2005]
- 0.0000292 µmol/min/mg (wild-type, at 35°C); Saccharomyces cerevisiae [Oliaro-Bosso 2005]
- 0.0000429 µmol/min/mg (cataractous Shumiya cataract rat); Rattus norvegicus [Mori 2006]
- 0.000046 µmol/min/mg (normal Shumiya cataract rat); Rattus norvegicus [Mori 2006]
- 0.0014 µmol/min/mg; Saccharomyces cerevisiae [Balliano 1992]
- 0.0043 µmol/min/mg; Sus scrofa [Duriatti 1988]
- 1.747 µmol/min/mg; Bos taurus [Wu 2004a]

Function:
- H232 mutant energy profiles compared to the wild-type enzyme, overview; Homo sapiens [Tian 2012]
- determination of ganoderic acids and lanosterol in mycelia; Ganoderma lucidum [Zhang 2017]
- structure-function-mechanism relationships, overview; Saccharomyces cerevisiae [Chang 2013]
- evolution (the enzyme belongs to the product-specific oxidosqualene cyclases (OSCs) that constitute a significant metabolic branch point which is the initial step of triterpene chemical diversity); Arabidopsis thaliana, Solanum tuberosum [Kumar 2017]
- evolution (the enzyme belongs to the terpene cyclase/mutase superfamily of enzymes); Rattus norvegicus [Kang 2017]
- metabolism (oxidosqualene-lanosterol cyclase is a key enzyme in the biosynthesis of cholesterol); Homo sapiens [Tian 2012]
- metabolism (part of cholesterol synthesis pathway); Metazoa [Seiki 2009]
- metabolism (phytosterol homeostasis may be maintained in leaves through diversion of intermediates into glycoalkaloid biosynthesis, whereas in tuber flesh, excess intermediates are catalyzed by tuber-specific StLAS-like, resulting in low tuber glycoalkaloids. The enzyme as product-specific oxidosqualene cyclase constitutes a significant metabolic branch point which is the initial step of triterpene chemical diversity); Solanum tuberosum [Kumar 2017]
- metabolism (the enzyme as product-specific oxidosqualene cyclase constitutes a significant metabolic branch point which is the initial step of triterpene chemical diversity); Arabidopsis thaliana [Kumar 2017]
- physiological function (functional role of the Cys703 residue in stabilizing the bicyclic C-8 cation and the rearranged intermediate or interacting with Phe699); Saccharomyces cerevisiae [Chang 2012]
- physiological function (lanosterol is a common precursor in the biosynthesis of ganoderic acids and ergosterol in Ganoderma lingzhi); Ganoderma lucidum [Zhang 2017]
- physiological function (relationship of lanosterol synthase with eye diseases); Rattus norvegicus [Kang 2017]

Expression:
- up-regulated (methyl jasmonate up-regulates lanosterol synthase mRNA expression 3.75 and 3.67fold after 2 days when cultivated on 0.01 and 0.05 mM, respectively); Ganoderma lucidum [Shang 2010]

Localisation:
- lipid particle; Pneumocystis carinii [Joffrion 2010]
- membrane; Homo sapiens [Thoma 2004]
- membrane (monotopic, integral membrane protein); Homo sapiens [Ruf 2004]
- microsome; Rattus norvegicus, Sus scrofa, Saccharomyces cerevisiae, Candida albicans, Homo sapiens, Bos taurus, Mus musculus [Willett 1967, Dean 1967, Yamamoto 1969, Balliano 1993, Tabacik 1973, Saat 1976, Taton 1986, Balliano 1988, Hoshino 1991, Cattel 1995, Kusano 1991, Barth 1996, Wu 2004a, Cattel 1998, Brown 1999, Brown 2000, Mori 2006, Fouchet 2008, Dang 2009, Hoshino 2012]
- microsome (integral membrane protein); Rattus norvegicus [Moore 1992]
- microsome (lipophilic membrane-bound enzyme); Saccharomyces cerevisiae [Balliano 1992]
- soluble; Methylococcus capsulatus [Lamb 2007]
- spheroplast; Saccharomyces cerevisiae, Trypanosoma cruzi, Pneumocystis carinii [Oliaro-Bosso 2004]

Source tissue:
- no enzyme distribution in retina, and neurons and Müller cell; Rattus norvegicus [Kang 2017]
- the enzyme is present in all cholesterogenic and non-cholesterogenic tissues. The level of lanosterol synthase is very low in non-cholesterogenic tissues; Rattus norvegicus [Astruc 1977]
- brain; Rattus norvegicus [Astruc 1977]
- cell culture; Saccharomyces cerevisiae, Candida albicans, Mus musculus [Balliano 1993, Chen 1984]
- cornea (in corneal epithelial layer, stromal layer, and endothelial layer); Rattus norvegicus [Kang 2017]
- Hep-G2 cell; Homo sapiens [Venteclef 2005, Fouchet 2008, Duniec-Dmuchowski 2009]
- hepatocyte; Rattus norvegicus, Homo sapiens [Dang 2009, Duniec-Dmuchowski 2009]
- hepatocyte (primary hepatocyte); Homo sapiens, Rattus norvegicus, Macaca fascicularis [Venteclef 2005]
- kidney; Rattus norvegicus [Astruc 1977]
- leaf; Arabidopsis thaliana [Kumar 2017]
- lens; Rattus norvegicus [Mori 2006]
- lens (in lens epithelial layer and shallow cortex layer); Rattus norvegicus [Kang 2017]
- liver; Rattus norvegicus, Sus scrofa, Mus musculus [Willett 1967, Dean 1967, Yamamoto 1969, Saat 1976, Taton 1986, Duriatti 1988, Abad 1996, Cattel 1995, Viola 1995, Jolidon 1990, Kusano 1991, Wannamaker 1992, Barth 1996, Stach 1997, Ceruti 1998, Moore 1992, Astruc 1977, Mori 2006, Dang 2009, Hoshino 2012]
- lung; Rattus norvegicus [Astruc 1977]
- muscle; Rattus norvegicus [Astruc 1977]
- mycelium; Ganoderma lucidum [Shang 2010]
- mycelium (submerged culture); Ganoderma lucidum [Zhang 2017]
- NS-0 cell; Homo sapiens [Taramino 2010b]
- ovary (tissue culture cells); Mesocricetus auratus [Chang 1979]
- placenta; Homo sapiens, Rattus norvegicus [Tabacik 1973, Astruc 1977]
- root (weak expression); Arabidopsis thaliana [Suzuki 2006]
- seedling; Arabidopsis thaliana [Ohyama 2009]
- silique (weak expression); Arabidopsis thaliana [Suzuki 2006]
- stem (weak expression); Arabidopsis thaliana [Suzuki 2006]
- THP-1 cell; Homo sapiens [Venteclef 2005]
- tuber; Solanum tuberosum [Kumar 2017]

Post-translational modification:
- the protein is neither glycosylated nor modified post-translationally; Homo sapiens [Ruf 2004]

Variants:
- an oxidosqualene:protostadienol cyclase mutant in which the C-terminal residues 702APPGGMR708 are replaced with 702NKSCAIS708 efficiently produces a 1:1 mixture of lanosterol and parkeol; Aspergillus fumigatus [Kimura 2010]
- no visible morphological phenotypes are observed in enzyme disruption mutant and no differences in sterol profiles between the wild type and mutant are detected. Enzyme gene complements enzyme-deficient yeast strain; Arabidopsis thaliana [Suzuki 2006]
- only polar side-chain group substitutions of F445 genetically complement yeast viability and produce spatially related product diversity; Saccharomyces cerevisiae [Wu 2006c]
- overexpression of Arabidopsis thaliana AtLAS in leaves via transformation by Agrobacterium tumefaciens strain EHA 105, where the endogenic StLAS-like is not expressed, results in increased steroidal glycoalkaloid level and reduced phytosterol level in the leaves, while the steroidal glycoalkaloid level in the tuber flesh is reduced; Solanum tuberosum [Kumar 2017]
- C457D (less active than the wild-type); Saccharomyces cerevisiae [Oliaro-Bosso 2005]
- C457D/A525C (similar activity as the wild-type); Saccharomyces cerevisiae [Oliaro-Bosso 2005]
- C457D/E526A (decrease in enzyme functionality); Saccharomyces cerevisiae [Oliaro-Bosso 2005]
- C457D/E526C (very sensitive to the thiol-reacting agent dodecylmaleimide, specific activity and thermal stability are severely reduced); Saccharomyces cerevisiae [Oliaro-Bosso 2005]
- C457D/E526D (no effect on catalytic avtivity); Saccharomyces cerevisiae [Oliaro-Bosso 2005]
- C457D/E526Q (no effect on catalytic avtivity); Saccharomyces cerevisiae [Oliaro-Bosso 2005]
- C457G (site-directed mutagenesis, the mutant shows an altered product profile compared to the wild-type enzyme, overview); Saccharomyces cerevisiae [Chang 2013]
- C457G/T509G (site-directed mutagenesis, the mutations disrupt the pre-existing H-bond to the protonating Asp456 and the intrinsic His234-Tyr510 H-bond network, respectively, and generates achilleol A as the major product); Saccharomyces cerevisiae [Chang 2013]
- C703D (site-directed mutagenesis, the mutant shows unaltered product spectrum compared to the wild-type enzyme); Saccharomyces cerevisiae [Chang 2012]
- C703G (site-directed mutagenesis, the mutant shows altered product spectrum compared to the wild-type enzyme, but not as diverse as mutants C703I and C703H); Saccharomyces cerevisiae [Chang 2012]
- C703H (site-directed mutagenesis, the mutant generates an unusual truncated bicyclic rearranged intermediate, (8R,9R,10R)-polypoda-5,13E,17E,21-tetraen-3beta-ol, related to iridal-skeleton triterpenoid. Numerous oxidosqualene-cyclized truncated intermediates, including tricyclic, unrearranged tetracyclic with 17alpha/beta exocyclic hydrocarbon side chain, rearranged tetracyclic, and chair-chair-chair tricyclic intermediates, are also isolated from the mutant); Saccharomyces cerevisiae [Chang 2012]
- C703I (site-directed mutagenesis, the mutant generates an unusual truncated bicyclic rearranged intermediate, (8R,9R,10R)-polypoda-5,13E,17E,21-tetraen-3beta-ol, related to iridal-skeleton triterpenoid. Numerous oxidosqualene-cyclized truncated intermediates, including tricyclic, unrearranged tetracyclic with 17alpha/beta exocyclic hydrocarbon side chain, rearranged tetracyclic, and chair-chair-chair tricyclic intermediates, are also isolated from the mutant); Saccharomyces cerevisiae [Chang 2012]
- C703N (site-directed mutagenesis, the mutant shows unaltered product spectrum compared to the wild-type enzyme); Saccharomyces cerevisiae [Chang 2012]
- C703S (site-directed mutagenesis, the mutant shows altered product spectrum compared to the wild-type enzyme, but not as diverse as mutants C703I and C703H); Saccharomyces cerevisiae [Chang 2012]
- C703T (site-directed mutagenesis, the mutant shows altered product spectrum compared to the wild-type enzyme, but not as diverse as mutants C703I and C703H); Saccharomyces cerevisiae [Chang 2012]
- C703V (site-directed mutagenesis, the mutant shows altered product spectrum compared to the wild-type enzyme, but not as diverse as mutants C703I and C703H); Saccharomyces cerevisiae [Chang 2012]
- D139N (reduced activity); Rattus norvegicus [Mori 2006]
- D139N/G189A/Q481R (induces cataracts in rats, produces only 39% of the lanosterol produced by wild-type); Rattus norvegicus [Mori 2006]
- F445C (produces 10% (13alphaH)-iso-malabarica-14(16)-17E,21-trien-3beta-ol, 69% lanosterol, 13% parkeol, 8% 9beta-lanosta-7,24-dien-3beta-ol from substrate (S)-2,3-epoxysqualene); Saccharomyces cerevisiae [Wu 2006c]
- F445D (produces 21% (13alphaH)-iso-malabarica-14(16)-17E,21-trien-3beta-ol, 63% lanosterol, 11% parkeol, 5% 9beta-lanosta-7,24-dien-3beta-ol from substrate (S)-2,3-epoxysqualene); Saccharomyces cerevisiae [Wu 2006c]
- F445M (produces 7% (13alphaH)-iso-malabarica-14(16)-17E,21-trien-3beta-ol, 65% lanosterol, 18% parkeol, 10% 9beta-lanosta-7,24-dien-3beta-ol from substrate (S)-2,3-epoxysqualene); Saccharomyces cerevisiae [Wu 2006c]
- F445N (produces 10% (13alphaH)-iso-malabarica-14(16)-17E,21-trien-3beta-ol, 63% lanosterol, 9% parkeol, 18% 9beta-lanosta-7,24-dien-3beta-ol from substrate (S)-2,3-epoxysqualene); Saccharomyces cerevisiae [Wu 2006c]
- F445T (produces 49% (13alphaH)-iso-malabarica-14(16)-17E,21-trien-3beta-ol, 46% lanosterol, 5% 9beta-lanosta-7,24-dien-3beta-ol from substrate (S)-2,3-epoxysqualene); Saccharomyces cerevisiae [Wu 2006c]
- F699A/C703I (site-directed mutagenesis, inactive mutant); Saccharomyces cerevisiae [Chang 2012]
- F699C (inactive); Saccharomyces cerevisiae [Wu 2008b]
- F699C (the mutant is inactive); Saccharomyces cerevisiae [Wu 2011]
- F699C/I705F (the mutant is inactive); Saccharomyces cerevisiae [Wu 2011]
- F699H (the mutant produces lanosterol (13%), protosta-13(17)-dien-3beta-ol (70%), and (17Z)-protosta-17(20),24-dien-3beta-ol (17%)); Saccharomyces cerevisiae [Wu 2010]
- F699I (the mutant produces lanosterol (100%) as the wild type enzyme); Saccharomyces cerevisiae [Wu 2010]
- F699L (the mutant produces lanosterol (100%) as the wild type enzyme); Saccharomyces cerevisiae [Wu 2010]
- F699M (the mutant produces 1% lanosterol, 17% (13alphaH)-isomalabarica-14E,17E,21-dien-3beta-ol, 18% (13alphaH)-isomalabarica-14Z,17E,21-dien-3beta-ol, 46% protosta-13(17),24-dien-3beta-ol, 1% 17alpha-protosta-20,24-dien-3beta-ol, 10% protosta-17(20),24-dien-3beta-ol and 7% malabarica-14E,17E,21-trien-3beta-ol from (3S)-2,3-oxidosqualene); Saccharomyces cerevisiae [Wu 2011]
- F699M (the mutant produces lanosterol (13%), (17Z)-protosta-17(20),24-dien-3beta-ol (46%), protosta-13(17)-dien-3beta-ol (70%), malabarica-14E,17E,21-trien-3beta-ol (7%), 17alpha-protosta-20,24-dien-3beta-ol (1%), (17Z)-protosta-17(20),24-dien-3beta-ol (10%), (13alphaH)-isomalabarica-14E,17E,21-dien-3 beta-ol (17%), and (13alphaH)-isomalabarica-14Z,17E,21-dien-3beta-ol (18%)); Saccharomyces cerevisiae [Wu 2010]
- F699M/C703I (site-directed mutagenesis, inactive mutant); Saccharomyces cerevisiae [Chang 2012]
- F699M/I705F (the mutant produces 53% lanosterol, 17% (13alphaH)-isomalabarica-14E,17E,21-dien-3beta-ol, 12% (13alphaH)-isomalabarica-14Z,17E,21-dien-3beta-ol, 15% protosta-13(17),24-dien-3beta-ol, and 3% 17alpha-protosta-20(22),24-dien-3beta-ol from (3S)-2,3-oxidosqualene); Saccharomyces cerevisiae [Wu 2011]
- F699N (nonviable mutant, does not produce lanosterol, but protosta-13(17)-dien-3beta-ol (55%), malabarica-14E,17E,21-trien-3beta-ol (5%), 17alpha-protosta-20,24-dien-3beta-ol (24%), and (17Z)-protosta-17(20),24-dien-3beta-ol (16%)); Saccharomyces cerevisiae [Wu 2010]
- F699P (the mutant produces lanosterol (100%) as the wild type enzyme); Saccharomyces cerevisiae [Wu 2010]
- F699Q (inactive); Saccharomyces cerevisiae [Wu 2008b]
- F699S (inactive); Saccharomyces cerevisiae [Wu 2008b]
- F699T (the mutant produces lanosterol (less than 0.2%) and protosta-13(17)-dien-3beta-ol (above 99.8%)); Saccharomyces cerevisiae [Wu 2010]
- F699T (the mutant produces less than 0.2% lanosterol and more than 99.8% protosta-13(17),24-dien-3beta-ol from (3S)-2,3-oxidosqualene); Saccharomyces cerevisiae [Wu 2011]
- F699T (the mutant produces novel protosta-13(17),24-dien-3beta-ol as the sole truncated rearrangement product from (S)-2,3-oxidosqualene); Saccharomyces cerevisiae [Wu 2008a]
- F699T (the mutant produces protosta-13(17),24-dien-3beta-ol from (S)-2,3-oxidosqualene); Saccharomyces cerevisiae [Wu 2008b]
- F699T/C703I (site-directed mutagenesis, different oxidosqualene-cyclized truncated intermediates, including tricyclic, unrearranged tetracyclic with 17alpha/beta exocyclic hydrocarbon side chain, rearranged tetracyclic, and chair-chair-chair tricyclic intermediates, are isolated from the mutant); Saccharomyces cerevisiae [Chang 2012]
- F699T/I105F (the mutant produces 36% lanosterol, 45% protosta-13(17),24-dien-3beta-ol, 7% 17alpha-protosta-20,24-dien-3beta-ol, and 12% 17alpha-protosta-20(22),24-dien-3beta-ol from (3S)-2,3-oxidosqualene); Saccharomyces cerevisiae [Wu 2011]
- F699X (TKW14[pERG7F699X] site-saturated mutants allow for ergosterol-independent growth, with the exception of Leu, Ile, His, Met, Pro, and Thr substitutions); Saccharomyces cerevisiae [Wu 2010]
- F699Y (inactive); Saccharomyces cerevisiae [Wu 2008b]
- H232S (site-directed mutagenesis, mutant energy profile compared to the wild-type enzyme); Homo sapiens [Tian 2012]
- H232T (site-directed mutagenesis, mutant energy profile compared to the wild-type enzyme); Homo sapiens [Tian 2012]
- H234A (products are 17% protosta-12,24-dien-3beta-ol, 13% protosta-20,24-dien-3beta-ol, 30% lanosterol, 40% parkeol); Saccharomyces cerevisiae [Wu 2006a]

References:
[Willett 1967] Willett, J.D.; Sharpless, K.B.; Lord, K.E.; van Tamelen, E.E.; Clayton, R.B. Squalene-2,3-oxide, an intermediate in the enzymatic conversion of squalene to lanosterol and cholesterol (1967), J. Biol. Chem., 242, 4182-4191.
[Dean 1967] Dean, P.D.G.; Ortiz de Montellano, P.R.; Bloch, K.; Corey, E.J. A soluble 2,3-oxidosqualene sterol cyclase (1967), J. Biol. Chem., 242, 3014-3015.
[Yamamoto 1969] Yamamoto, S.; Lin, K.; Bloch, K. Some properties of the microsomal 2,3-oxidosqualene sterol cyclase (1969), Proc. Natl. Acad. Sci. USA, 63, 110-117.
[Balliano 1993] Balliano, G.; Milla, P.; Ceruti, M.; Viola, F.; Carrano, L.; Cattel, L. Differential inhibition of fungal oxidosqualene cyclase by 6E and 6Z isomers of 2,3-epoxy-10-aza-10,11-dihydrosqualene (1993), FEBS Lett., 320, 203-206.
[Tabacik 1973] Tabacik, C.; Descomps, B.; Crastles de Paulet, A. The squalene epoxide-cyclase activity of human term placenta (1973), FEBS Lett., 34, 238-242.
[Saat 1976] Saat, Y.A.; Bloch, K.E. Effect of a supernatant protein on microsomal squalene epoxidase and 2,3-oxidosqualene-lanosterol cyclase (1976), J. Biol. Chem., 251, 5155-5160.
[Chang 1979] Chang, T.Y.; Schiavoni, E.S.; McCrae, K.R.; Nelson, J.A.; Spencer, T.A. Inhibition of cholesterol biosynthesis in Chinese hamster ovary cells by 4,4,10beta-trimethyl-trans-decal-3beta-ol (1979), J. Biol. Chem., 254, 11258-11263.
[Chen 1984] Chen, H.W.; Leonard, D.A. Chloroquine inhibits cyclization of squalene oxide to lanosterol in mammalian cells (1984), J. Biol. Chem., 259, 8156-8162.
[Taton 1986] Taton, M.; Benveniste, P.; Rahier, A. N-[(1,5,9)-Trimethyl-decyl]-4alpha,10-dimethyl-8-aza-trans-decal-3beta-ol a novel potent inhibitor of 2,3-oxidosqualene cycloartenol and lanosterol cyclases (1986), Biochem. Biophys. Res. Commun., 138, 764-770.
[Duriatti 1988] Duriatti, A.; Schuber, F. Partial purification of 2,3-oxidosqualene-lanosterol cyclase from hog-liver. Evidence for functional thiol residue (1988), Biochem. Biophys. Res. Commun., 151, 1378-1385.
[Balliano 1988] Balliano, G.; Viola, F.; Ceruti, M.; Cattel, L. Inhibition of sterol biosynthesis in Saccharomyces cerevisiae by N,N-diethylazasqualene and derivatives (1988), Biochim. Biophys. Acta, 959, 9-19.
[Hoshino 1991] Hoshino, T.; Williams, H.J.; Chung, Y.; Ian Scott, A. Partial purification and characterization of oxidosqualene-lanosterol cyclase from baker's yeast (1991), Tetrahedron, 47, 5925-5932.
[Balliano 1992] Balliano, G.; Viola, F.; Ceruti, M.; Cattel, L. Characterization and partial purification of squalene-2,3-oxide cyclase from Saccharomyces cerevisiae (1992), Arch. Biochem. Biophys., 293, 122-129.
[Abad 1996] Abad, J.L.; Guardiola, M.; Casas, J.; Sanchez-Baeza, F.; Messeguer, A. 2,3,18,19-Dioxidosqualene stereoisomers: characterization and activity as inhibitors of purified pig liver 2,3-oxidosqualene-lanosterol cyclase (1996), J. Org. Chem., 61, 7603-7607.
[Cattel 1995] Cattel, L.; Ceruti, M.; Balliano, G.; Viola, F.; Grosa, G.; Rocco, F.; Brusa, P. 2,3-Oxidosqualene cyclase: from azasqualenes to new site-directed inhibitors (1995), Lipids, 30, 235-246.
[Viola 1995] Viola, F.; Brusa, P.; Balliano, G.; Ceruti, M.; Boutaud, O.; Schuber, F.; Cattel, L. Inhibition of 2,3-oxidosqualene cyclase and sterol biosynthesis by 10- and 19-azasqualene derivatives (1995), Biochem. Pharmacol., 50, 787-796.
[Jolidon 1990] Jolidon, S.; Polak, A.M.; Guerry, P.; Hartman, P.G. Inhibitors of 2,3-oxidosqualene lanosterol-cyclase as potential antifungal agents (1990), Biochem. Soc. Trans., 18, 47-48.
[Kusano 1991] Kusano, M.; Abe, I.; Sankawa, U.; Ebizuka, Y. Purification and some properties of squalene 2,3-epoxide: lanosterol cyclase from rat liver (1991), Chem. Pharm. Bull., 39, 239-241.
[Wannamaker 1992] Wannamaker, M.W.; Waid, P.P.; van Sickle, W.A.; McCarthy, J.R.; Wilson, P.K.; Schatzman, G.L.; Moore, W.R. N-(1-Oxododecyl)-4alpha,10-dimethyl-8-aza-trans-decal-3beta-ol: a potent competitive inhibitor of 2,3-oxidosqualene cyclase (1992), J. Med. Chem., 35, 3581-3583.
[Barth 1996] Barth, M.M.; Binet, J.L.; Thomas, D.M.; de Fornel, D.C.; Samreth, S.; Schuber, F.J.; Renaut, P.P. Structural and stereoelectronic requirements for the inhibition of mammalian oxidosqualene cyclase by substituted isoquinoline derivatives (1996), J. Med. Chem., 39, 2302-2312.
[Stach 1997] Stach, D.; Zheng, Y.F.; Perez, A.L.; Oehlschlager, A.C.; Abe, I.; Prestwich, G.D.; Hartman, P.G. Synthesis and inhibition studies of sulfur-substituted squalene oxide analogues as mechanism-based inhibitors of 2,3-oxidosqualene-lanosterol cyclase (1997), J. Med. Chem., 40, 201-209.
[Ceruti 1998] Ceruti, M.; Rocco, F.; Viola, F.; Balliano, G.; Milla, P.; Arpicco, S.; Cattel, L. 9-Methylidine-2,3-oxidosqualene derivatives as stereospecific mechanism-based inhibitors of liver and yeast oxidosqualene cyclase (1998), J. Med. Chem., 41, 540-554.
[Moore 1992] Moore, W.R.; Schatzman, G.L. Purification of 2,3-oxidosqualene cyclase from rat liver (1992), J. Biol. Chem., 267, 22003-22006.
[Astruc 1977] Astruc, M.; Tabacik, C.; Descomps, B.; Crastes de Paulet, A. Squalene epoxidase and oxidosqualene lanosterol-cyclase activities in cholesterogenic and non-cholesterogenic tissues (1977), Biochim. Biophys. Acta, 487, 204-211.
[Ceruti 2001] Ceruti, M.; Balliano, G.; Rocco, F.; Milla, P.; Arpicco, S.; Cattel, L.; Viola, F. Vinyl sulfide derivatives of truncated oxidosqualene as selective inhibitors of oxidosqualene and squalene-hopene cyclases (2001), Lipids, 36, 629-636.
[Wu 2004a] Wu, T.K.; Huang, C.Y.; Ko, C.Y.; Chang, C.H.; Chen, Y.J.; Liao, H.K. Purification, tandem mass characterization, and inhibition studies of oxidosqualene-lanosterol cyclase enzyme from bovine liver (2004), Arch. Biochem. Biophys., 421, 42-53.
[Ruf 2004] Ruf, A.; Muller, F.; D'Arcy, B.; Stihle, M.; Kusznir, E.; Handschin, C.; Morand, O.H.; Thoma, R. The monotopic membrane protein human oxidosqualene cyclase is active as monomer (2004), Biochem. Biophys. Res. Commun., 315, 247-254.
[Viola 2000] Viola, F.; Balliano, G.; Milla, P.; Cattel, L.; Rocco, F.; Ceruti, M. Stereospecific syntheses of trans-vinyldioxidosqualene and 3-hydroxysulfide derivatives, as potent and time-dependent 2,3-oxidosqualene cyclase inhibitors (2000), Bioorg. Med. Chem., 8, 223-232.
[Cattel 1998] Cattel, L.; Ceruti, M. Inhibitors of 2,3-oxidosqualene cyclase as tools for studying the mechanism and function of the enzyme (1998), Crit. Rev. Biochem. Mol. Biol., 33, 353-373.
[Ceruti 2002] Ceruti, M.; Viola, F.; Balliano, G.; Milla, P.; Roma, G.; Grossi, G.; Rocco, F. Synthesis of (E)- and (Z)-29-methylidyne-2,3-oxidosqualene derivatives as inhibitors of liver and yeast oxidosqualene cyclase (2002), J. Chem. Soc. Perkin Trans., 1, 1477-1486.
[Brown 1999] Brown, G.R.; Hollinshead, D.M.; Stokes, E.S.; Clarke, D.S.; Eakin, M.A.; Foubister, A.J.; Glossop, S.C.; Griffiths, D.; Johnson, M.C.; McTaggart, F.; Mirrlees, D.J.; Smith, G.J.; Wood, R. Quinuclidine inhibitors of 2,3-oxidosqualene cyclase-lanosterol synthase: optimization from lipid profiles (1999), J. Med. Chem., 42, 1306-1311.
[Brown 2000] Brown, G.R.; Hollinshead, D.M.; Stokes, E.S.; Waterson, D.; Clarke, D.S.; Foubister, A.J.; Glossop, S.C.; McTaggart, F.; Mirrlees, D.J.; Smith, G.J.; Wood, R. A novel series of 4-piperidinopyridine and 4-piperidinopyrimidine inhibitors of 2,3-oxidosqualene cyclase-lanosterol synthase (2000), J. Med. Chem., 43, 4964-4972.
[Venteclef 2005] Venteclef, N.; Guillard, R.; Issandou, M. The imidazoline-like drug S23515 affects lipid metabolism in hepatocyte by inhibiting the oxidosqualene: lanosterol cyclase activity (2005), Biochem. Pharmacol., 69, 1041-1048.
[Oliaro-Bosso 2005] Oliaro-Bosso, S.; Schulz-Gasch, T.; Balliano, G.; Viola, F. Access of the substrate to the active site of yeast oxidosqualene cyclase: an inhibition and site-directed mutagenesis approach (2005), ChemBioChem, 6, 2221-2228.
[Mori 2006] Mori, M.; Li, G.; Abe, I.; Nakayama, J.; Guo, Z.; Sawashita, J.; Ugawa, T.; Nishizono, S.; Serikawa, T.; Higuchi, K.; Shumiya, S. Lanosterol synthase mutations cause cholesterol deficiency-associated cataracts in the Shumiya cataract rat (2006), J. Clin. Invest., 116, 395-404.
[Oliaro-Bosso 2004] Oliaro-Bosso, S.; Viola, F.; Matsuda, S.; Cravotto, G.; Tagliapietra, S.; Balliano, G. Umbelliferone aminoalkyl derivatives as inhibitors of oxidosqualene cyclases from Saccharomyces cerevisiae, Trypanosoma cruzi, and Pneumocystis carinii (2004), Lipids, 39, 1007-1012.
[Thoma 2004] Thoma, R.; Schulz-Gasch, T.; D'Arcy, B.; Benz, J.; Aebi, J.; Dehmlow, H.; Hennig, M.; Stihle, M.; Ruf, A. Insight into steroid scaffold formation from the structure of human oxidosqualene cyclase (2004), Nature, 432, 118-122.
[Wu 2006a] Wu, T.K.; Liu, Y.T.; Chang, C.H.; Yu, M.T.; Wang, H.J. Site-saturated mutagenesis of histidine 234 of Saccharomyces cerevisiae oxidosqualene-lanosterol cyclase demonstrates dual functions in cyclization and rearrangement reactions (2006), J. Am. Chem. Soc., 128, 6414-6419.
[Lamb 2007] Lamb, D.C.; Jackson, C.J.; Warrilow, A.G.; Manning, N.J.; Kelly, D.E.; Kelly, S.L. Lanosterol biosynthesis in the prokaryote Methylococcus capsulatus: insight into the evolution of sterol biosynthesis (2007), Mol. Biol. Evol., 24, 1714-1721.
[Wu 2006c] Wu, T.K.; Liu, Y.T.; Chiu, F.H.; Chang, C.H. Phenylalanine 445 within oxidosqualene-lanosterol cyclase from Saccharomyces cerevisiae influences C-Ring cyclization and deprotonation reactions (2006), Org. Lett., 8, 4691-4694.
[Suzuki 2006] Suzuki, M.; Xiang, T.; Ohyama, K.; Seki, H.; Saito, K.; Muranaka, T.; Hayashi, H.; Katsube, Y.; Kushiro, T.; Shibuya, M.; Ebizuka, Y. Lanosterol synthase in dicotyledonous plants (2006), Plant Cell Physiol., 47, 565-571.
[Fouchet 2008] Fouchet, M.H.; Donche, F.; Martin, C.; Bouillot, A.; Junot, C.; Boullay, A.B.; Potvain, F.; Magny, S.D.; Coste, H.; Walker, M.; Issandou, M.; Dodic, N. Design and evaluation of a novel series of 2,3-oxidosqualene cyclase inhibitors with low systemic exposure, relationship between pharmacokinetic properties and ocular toxicity (2008), Bioorg. Med. Chem., 16, 6218-6232.
[Wu 2008a] Wu, T.K.; Chang, C.H.; Liu, Y.T.; Wang, T.T. Saccharomyces cerevisiae oxidosqualene-lanosterol cyclase: a chemistry-biology interdisciplinary study of the proteins structure-function-reaction mechanism relationships (2008), Chem. Rec., 8, 302-325.
[Dang 2009] Dang, H.; Liu, Y.; Pang, W.; Wang, N.; Shyy, J.Y.; Zhu, Y. Suppression of 2,3-oxidosqualene cyclase by high-fat diet contributes to liver X receptor-alpha -mediated improvement of hepatic lipid profile (2009), J. Biol. Chem., 284, 6218-6226.
[Wu 2008b] Wu, T.K.; Wen, H.Y.; Chang, C.H.; Liu, Y.T. Protein plasticity: a single amino acid substitution in the Saccharomyces cerevisiae oxidosqualene-lanosterol cyclase generates protosta-13(17),24-dien-3beta-ol, a rearrangement product (2008), Org. Lett., 10, 2529-2532.
[Ohyama 2009] Ohyama, K.; Suzuki, M.; Kikuchi, J.; Saito, K.; Muranaka, T. Dual biosynthetic pathways to phytosterol via cycloartenol and lanosterol in Arabidopsis (2009), Proc. Natl. Acad. Sci. USA, 106, 725-730.
[Seiki 2009] Seiki, S.; Frishman, W.H. Pharmacologic inhibition of squalene synthase and other downstream enzymes of the cholesterol synthesis pathway: a new therapeutic approach to treatment of hypercholesterolemia (2009), Cardiol. Rev., 17, 70-76.
[Duniec-Dmuchowski 2009] Duniec-Dmuchowski, Z.; Fang, H.L.; Strom, S.C.; Ellis, E.; Runge-Morris, M.; Kocarek, T.A. Human pregnane X receptor activation and CYP3A4/CYP2B6 induction by 2,3-oxidosqualene:lanosterol cyclase inhibition (2009), Drug Metab. Dispos., 37, 900-908.
[Joffrion 2010] Joffrion, T.M.; Collins, M.S.; Sesterhenn, T.; Cushion, M.T. Functional characterization and localization of Pneumocystis carinii lanosterol synthase (2010), Eukaryot. Cell, 9, 107-115.
[Wu 2010] Wu, T.K.; Chang, C.H.; Wen, H.Y.; Liu, Y.T.; Li, W.H.; Wang, T.T.; Shie, W.S. Alteration of the substrates prefolded conformation and cyclization stereochemistry of oxidosqualene-lanosterol cyclase of Saccharomyces cerevisiae by substitution at phenylalanine 699 (2010), Org. Lett., 12, 500-503.
[Taramino 2010b] Taramino, S.; Teske, B.; Oliaro-Bosso, S.; Bard, M.; Balliano, G. Divergent interactions involving the oxidosqualene cyclase and the steroid-3-ketoreductase in the sterol biosynthetic pathway of mammals and yeasts (2010), Biochim. Biophys. Acta, 1801, 1232-1237.
[Kimura 2010] Kimura, M.; Kushiro, T.; Shibuya, M.; Ebizuka, Y.; Abe, I. Protostadienol synthase from Aspergillus fumigatus: functional conversion into lanosterol synthase (2010), Biochem. Biophys. Res. Commun., 391, 899-902.
[Shang 2010] Shang, C.H.; Shi, L.; Ren, A.; Qin, L.; Zhao, M.W. Molecular cloning, characterization, and differential expression of a lanosterol synthase gene from Ganoderma lucidum (2010), Biosci. Biotechnol. Biochem., 74, 974-978.
[Wu 2011] Wu, T.K.; Chang, Y.C.; Liu, Y.T.; Chang, C.H.; Wen, H.Y.; Li, W.H.; Shie, W.S. Mutation of isoleucine 705 of the oxidosqualene-lanosterol cyclase from Saccharomyces cerevisiae affects lanosterols C/D-ring cyclization and 17alpha/beta-exocyclic side chain stereochemistry (2011), Org. Biomol. Chem., 9, 1092-1097.
[Chang 2012] Chang, C.H.; Chen, Y.C.; Tseng, S.W.; Liu, Y.T.; Wen, H.Y.; Li, W.H.; Huang, C.Y.; Ko, C.Y.; Wang, T.T.; Wu, T.K. The cysteine 703 to isoleucine or histidine mutation of the oxidosqualene-lanosterol cyclase from Saccharomyces cerevisiae generates an iridal-type triterpenoid (2012), Biochimie, 94, 2376-2381.
[Hoshino 2012] Hoshino, T.; Chiba, A.; Abe, N. Lanosterol biosynthesis: the critical role of the methyl-29 group of 2,3-oxidosqualene for the correct folding of this substrate and for the construction of the five-membered D ring (2012), Chemistry, 18, 13108-13116.
[Tian 2012] Tian, B.X.; Eriksson, L.A. Catalytic mechanism and product specificity of oxidosqualene-lanosterol cyclase: a QM/MM study (2012), J. Phys. Chem. B, 116, 13857-13862.
[Chang 2013] Chang, C.H.; Wen, H.Y.; Shie, W.S.; Lu, C.T.; Li, M.E.; Liu, Y.T.; Li, W.H.; Wu, T.K. Protein engineering of oxidosqualene-lanosterol cyclase into triterpene monocyclase (2013), Org. Biomol. Chem., 11, 4214-4219.
[Zhang 2017] Zhang, D.H.; Li, N.; Yu, X.; Zhao, P.; Li, T.; Xu, J.W. Overexpression of the homologous lanosterol synthase gene in ganoderic acid biosynthesis in Ganoderma lingzhi (2017), Phytochemistry, 134, 46-53 .
[Kumar 2017] Kumar, A.; Fogelman, E.; Weissberg, M.; Tanami, Z.; Veilleux, R.E.; Ginzberg, I. Lanosterol synthase-like is involved with differential accumulation of steroidal glycoalkaloids in potato (2017), Planta, 246, 1189-1202 .
[Kang 2017] Kang, L.; Shen, X.; Yang, M.; Zhang, G.; Zhang, J.; Qin, B.; Yang, L.; Hu, N.; Guan, H. Distribution of lanosterol synthase and lanosterol in cornea, lens and retina tissue of rats (2017), Zhonghua Shiyan Yanke Zazhi, 35, 201-206 .